Schematic summary of effect of IL-4 priming on phagocytic and secretory capacities of MΦs
Alternative activation of macrophages by IL-4 impairs phagocytosis of pathogens but potentiates microbial-induced signalling and cytokine secretion. Audrey Varin, et al. Blood. 2010 Jan 14;115(2):353-362. PMC2808158, F7

Schematic summary of effect of IL-4 priming on phagocytic and secretory capacities of MΦs. IL-4 treatment (first step) inhibited the PI3K pathway, required for N meningitidis (Nm) phagocytosis and increased proinflammatory cytokine secretion after N meningitidis challenge (second step), consistent with enhanced p38 phosphorylation.

Possible Homo sapiens genes, matched automatically to the figure's text: SAMD9L, IL4R, JAK3, JAK1, IRS1, TRAF6
